Organism: Thermoanaerobacter sp. (strain X514)

Member: Phosphate acyltransferase, gene plsX (Teth514_1727), UniProt B0K1W5, EC 2.3.1.274
  a fatty acyl-[ACP] + phosphate = an acyl phosphate + holo-[ACP] [RHEA:42292]
  Location: Cytoplasm
  Function: Catalyzes the reversible formation of acyl-phosphate (acyl-PO(4)) from acyl-[acyl-carrier-protein] (acyl-ACP). This enzyme utilizes acyl-ACP as fatty acyl donor, but not acyl-CoA.
  Evidence for the pathway: by sequence model
Member: Glycerol-3-phosphate acyltransferase, gene plsY (Teth514_1982), UniProt B0K3E3, EC 2.3.1.275
  an acyl phosphate + sn-glycerol 3-phosphate = a 1-acyl-sn-glycero-3-phosphate + phosphate [RHEA:34075]
  Location: Cell membrane; Multi-pass membrane protein
  Function: Catalyzes the transfer of an acyl group from acyl-phosphate (acyl-PO(4)) to glycerol-3-phosphate (G3P) to form lysophosphatidic acid (LPA). This enzyme utilizes acyl-phosphate as fatty acyl donor, but not acyl-CoA or acyl-ACP.
  Evidence for the pathway: by sequence model

Pathway: phospholipid metabolism (lipid metabolism) in Thermoanaerobacter sp. (strain X514).
